Reaction: 4-O-(beta-D-glucosyl)-(E)-coniferol [side 1] = 4-O-(beta-D-glucosyl)-(E)-coniferol [side 2]
Mass and charge balanced. Transport between compartments.
Compounds:
- 4-O-(beta-D-glucosyl)-(E)-coniferol (MNXM2362; chebi:16220), C16H22O8, charge 0, SMILES COC1=CC(/C=C/CO)=CC=C1O[C@@H]1O[C@H](CO)[C@@H](O)[C@H](O)[C@H]1O

The same reaction in each source database:
- ModelSEED: Coniferin [inside] = Coniferin [outside]

Names: TR_met465_c_r

Source identifiers: ModelSEED rxn32087
MetaNetX MNXR180099
